Pathway figure: Schematic model of Hippo pathway regulation in non-cancerous and endometrioid cancer cells
Paper: YAP/TAZ Promote GLUT1 Expression and Are Associated with Prognosis in Endometrial Cancer. Masayuki Fujita, et al. Cancers (Basel). 2025 Aug;17(15). PMC12345884, F9
Text mining of the figure suggests these Homo sapiens genes: MST1, SAV1, MOB1A, LATS1

Caption: A schematic model of Hippo pathway regulation in non-cancerous and endometrioid cancer cells. Upper panel: In non-cancerous cells, the Hippo pathway regulates the dynamic subcellular localization of YAP/TAZ. When the Hippo pathway is ON, the MST1/2–SAV1 complex activates the LATS1/2–MOB1A/B complex through a kinase cascade, resulting in phosphorylation of YAP/TAZ. Phosphorylated YAP/TAZ (indicated by P in the figure) are retained in the cytoplasm and degraded, preventing their nuclear accumulation and downstream gene transcription. In contrast, when the Hippo pathway is OFF, YAP/TAZ remain unphosphorylated, accumulate in the nucleus, bind to TEAD transcription factors, and activate gene expression. Therefore, in non-cancerous cells, cell proliferation is controlled by turning the Hippo pathway ON and OFF. Bottom panel: Based on the findings of this study, endometrioid cancer cells exhibit reduced Hippo pathway activity (Hippo OFF), leading to the nuclear accumulation of YAP/TAZ and the enhanced transcription of target genes such as GLUT1. Upregulation of GLUT1 promotes glucose uptake and contributes to cancer cell proliferation, survival, and invasion
